1-aminoindan-1,5-dicarboxylic acid
organism not stated, Comparative Toxicogenomics Database, MeSH C095756

1-aminoindan-1,5-dicarboxylic acid results in decreased activity of protein:
- GRM1 (PMID 19597494)

Interactions in context:
- 1-aminoindan-1,5-dicarboxylic acid binds to and results in decreased activity of GRM1 protein (PMID 12373537, 16564428)
